Streptomycin biosynthesis in Acinetobacter baumannii AB5075
Subsystem of Curated model of A. baumannii AB5075 (BioModels MODEL2406250009), a genome-scale metabolic model of Acinetobacter baumannii AB5075. It holds 2 reactions.
The model assigns no subsystems; reactions are grouped by the KEGG pathway of their KEGG reaction, so a group may be only a fragment of its pathway.

1. Hexokinase (D-glucose:ATP) (HEX1), EC 2.7.1.2, 2.7.1.1
   ATP + D-Glucose → ADP + D-Glucose 6-phosphate + H+  (cytosol)

2. Phosphoglucomutase (PGMT), EC 5.4.2.5, 5.4.2.2, 5.4.2.8
   D-Glucose 1-phosphate ⇌ D-Glucose 6-phosphate  (cytosol)